Organism: Homo sapiens
Source: Phospho.ELM

Substrates and sites (1):
- PTPN1 (protein tyrosine phosphatase non-receptor type 1): S50

Kinase or kinase group: CLK1 (CDC like kinase 1)
